MNXR149913: 3-hydroxyindolin-2-one,NADPH:oxygen oxidoreductase (2-hydroxy-2H-1,4-benzoxazin-3(4H)-one-forming)

Reaction: 3-hydroxyindolin-2-one + H(+) + O2 + NADPH = 2-hydroxy-2H-1,4-benzoxazin-3(4H)-one + NADP(+) + H2O
Mass and charge balanced.
Compounds:
- 3-hydroxyindolin-2-one (MNXM1367396; chebi:28536), C8H7NO2, charge 0, SMILES O=C1NC2=C(C=CC=C2)C1O
- H(+) (MNXM1; mnx:PROTON), H, charge 1, SMILES [H+]
- O2 (MNXM735438; chebi:15379), O2, charge 0, SMILES O=O
- NADPH (MNXM738702; chebi:57783), C21H26N7O17P3, charge -4, SMILES NC(=O)C1=CN([C@@H]2O[C@H](COP(=O)([O-])OP(=O)([O-])OC[C@H]3O[C@@H](N4C=NC5=C4N=CN=C5N)[C@H](OP(=O)([O-])[O-])[C@@H]3O)[C@@H](O)[C@H]2O)C=CC1
- 2-hydroxy-2H-1,4-benzoxazin-3(4H)-one (MNXM1426; chebi:63559), C8H7NO3, charge 0, SMILES O=C1NC2=C(C=CC=C2)OC1O
- NADP(+) (MNXM5; chebi:58349), C21H25N7O17P3, charge -3, SMILES NC(=O)C1=CC=C[N+]([C@@H]2O[C@H](COP(=O)([O-])OP(=O)([O-])OC[C@H]3O[C@@H](N4C=NC5=C4N=CN=C5N)[C@H](OP(=O)([O-])[O-])[C@@H]3O)[C@@H](O)[C@H]2O)=C1
- H2O (WATER; mnx:WATER), H2O, charge 0, SMILES [H]O[H]
EC numbers: 1.14.13.139 (Transferred entry: 1.14.14.109)

The same reaction in each source database:
- ModelSEED rxn05131 (3-hydroxyindolin-2-one,NADPH:oxygen oxidoreductase (2-hydroxy-2H-1,4-benzoxazin-3(4H)-one-forming); 3-hydroxyindolin-2-one monooxygenase (HBOA-forming); R07422): NADPH + O2 + H+ + Dioxindole = H2O + NADP + HBOA
